Oxidised low density lipoprotein (Lectin-like) receptor 1 (gene OLR1, UniProt A1L4Z7, BMDBP02042)

Organism: Bos taurus
Type: enzyme
General function: Involved in low-density lipoprotein receptor activity

Associated metabolites:
Sucrose